# Biosynthesis of secondary metabolites (part 3 of 29)
KEGG reference pathway map01110

C5 isoprenoid biosynthesis, mevalonate pathway, archaea (module M00849):
1. Acetyl-CoA <=> Acetoacetyl-CoA. Reaction R00238: 2 Acetyl-CoA <=> CoA + Acetoacetyl-CoA [EC 2.3.1.16, 2.3.1.9]. Catalysed by acetyl-CoA C-acetyltransferase (ACAT, atoB, K00626); acetyl-CoA acyltransferase (fadA, fadI, K00632); acetyl-CoA acyltransferase 2 (ACAA2, K07508); acetyl-CoA acyltransferase (HADHB, K07509); acetyl-CoA acyltransferase 1 (ACAA1, POT1, K07513).
2. Acetoacetyl-CoA + Acetyl-CoA <=> (S)-3-Hydroxy-3-methylglutaryl-CoA. Reaction R01978: (S)-3-Hydroxy-3-methylglutaryl-CoA + CoA <=> Acetyl-CoA + H2O + Acetoacetyl-CoA [EC 2.3.3.10]. Catalysed by hydroxymethylglutaryl-CoA synthase (HMGCS, K01641).
3. (S)-3-Hydroxy-3-methylglutaryl-CoA <=> (R)-Mevalonate. Reaction R02082: (R)-Mevalonate + CoA + 2 NADP+ <=> (S)-3-Hydroxy-3-methylglutaryl-CoA + 2 NADPH + 2 H+ [EC 1.1.1.34]. Catalysed by hydroxymethylglutaryl-CoA reductase (NADPH) (HMGCR, K00021). Alternatively: Reaction R02081: (R)-Mevalonate + CoA + 2 NAD+ <=> (S)-3-Hydroxy-3-methylglutaryl-CoA + 2 NADH + 2 H+ [EC 1.1.1.88]. Catalysed by hydroxymethylglutaryl-CoA reductase (mvaA, K00054).
4. (R)-Mevalonate <=> (R)-5-Phosphomevalonate. Reaction R02245: ATP + (R)-Mevalonate <=> ADP + (R)-5-Phosphomevalonate [EC 2.7.1.36]. Catalysed by mevalonate kinase (MVK, mvaK1, K00869).
5. (R)-5-Phosphomevalonate <=> trans-Anhydromevalonate 5-phosphate. Reaction R12894: (R)-5-Phosphomevalonate <=> trans-Anhydromevalonate 5-phosphate + H2O [EC 4.2.1.182]. Catalysed by phosphomecalonate degydratase small subunit (acnX2, K09128); phosphomecalonate degydratase large subunit (acnX1, K25517).
6. trans-Anhydromevalonate 5-phosphate <=> Isopentenyl phosphate. Reaction R12895: trans-Anhydromevalonate 5-phosphate <=> Isopentenyl phosphate + CO2 [EC 4.1.1.126]. Catalysed by flavin prenyltransferase (ubiX, bsdB, K03186); anhydromevalonate phosphate decarboxylase (K25518).
Alternative to steps 5-6: (R)-5-Phosphomevalonate <=> Isopentenyl phosphate. Reaction R10561: (R)-5-Phosphomevalonate + ATP <=> Isopentenyl phosphate + ADP + Orthophosphate + CO2 [EC 4.1.1.99]. Catalysed by phosphomevalonate decarboxylase (pmd, K17942).
7. From the product of step 3: (R)-Mevalonate <=> (R)-Mevalonate 3-phosphate. Reaction R10779: (R)-Mevalonate + ATP <=> (R)-Mevalonate 3-phosphate + ADP [EC 2.7.1.185]. Catalysed by mevalonate-3-kinase (K18689).
8. (R)-Mevalonate 3-phosphate <=> (R)-Mevalonate 3,5-bisphosphate. Reaction R10780: (R)-Mevalonate 3-phosphate + ATP <=> (R)-Mevalonate 3,5-bisphosphate + ADP [EC 2.7.1.186]. Catalysed by mevalonate-3-phosphate-5-kinase (K18690).
9. (R)-Mevalonate 3,5-bisphosphate <=> Isopentenyl phosphate. Reaction R10781: (R)-Mevalonate 3,5-bisphosphate <=> Isopentenyl phosphate + CO2 + Orthophosphate [EC 4.1.1.110]. Catalysed by bisphosphomevalonate decarboxylase (K22813).
10. Isopentenyl phosphate <=> Isopentenyl diphosphate. Reaction R10093: ATP + Isopentenyl phosphate <=> ADP + Isopentenyl diphosphate [EC 2.7.4.26]. Catalysed by isopentenyl phosphate kinase (ipk, K06981).
11. Reaction R01123: Isopentenyl diphosphate <=> Dimethylallyl diphosphate [EC 5.3.3.2]. Catalysed by isopentenyl-diphosphate Delta-isomerase (idi, IDI, K01823).

Calicheamicin biosynthesis, calicheamicinone => calicheamicin (module M00833):
1. Malonyl-CoA <=> Orsellinate-[acp]. Reaction R11412: Acetyl-CoA + 3 Malonyl-CoA + Acyl-carrier protein <=> Orsellinate-[acp] + 4 CoA + 3 CO2 + H2O [EC 2.3.1.-]. Catalysed by orsellinic acid synthase (calO5, K21254).
2. Orsellinate-[acp] <=> 2-Methoxyorsellinate-[acp]. Reaction R11413: S-Adenosyl-L-methionine + Orsellinate-[acp] <=> S-Adenosyl-L-homocysteine + 2-Methoxyorsellinate-[acp] [EC 2.1.1.-]. Catalysed by orsellinic acid C2-O-methyltransferase (calO6, K21255).
3. 2-Methoxyorsellinate-[acp] <=> 5-Iodo-2-methoxyorsellinate-[acp]. Reaction R11414: 2-Methoxyorsellinate-[acp] + Iodide <=> 5-Iodo-2-methoxyorsellinate-[acp]. Catalysed by flavin-dependent halogenase (calO3, K21256).
4. Reaction R11415: 5-Iodo-2-methoxyorsellinate-[acp] <=> 3-Hydroxy-5-iodo-2-methoxyorsellinate-[acp] [EC 1.14.-.-]. Catalysed by orsellenic acid P450 oxidase (calO2, K21257).
5. 3-Hydroxy-5-iodo-2-methoxyorsellinate-[acp] <=> 5-Iodo-2,3-dimethoxyorsellinate-[acp]. Reaction R11416: S-Adenosyl-L-methionine + 3-Hydroxy-5-iodo-2-methoxyorsellinate-[acp] <=> S-Adenosyl-L-homocysteine + 5-Iodo-2,3-dimethoxyorsellinate-[acp] [EC 2.1.1.-]. Catalysed by orsellinic acid C3-O-methyltransferase (calO1, K21258).
6. New starting compound: Calicheamicinone <=> Calicheamicin T0. Reaction R11417: dTDP-4-hydroxyamino-4,6-dideoxy-alpha-D-glucose + Calicheamicinone <=> dTDP + Calicheamicin T0 [EC 2.4.1.-]. Catalysed by calicheamicinone 4-hydroxyamino-4,6-dideoxy-alpha-D-glucosyltransferase (calG3, K21259).
7. Calicheamicin T0 <=> 4-Deoxy-4-thio-alpha-D-digitoxosyl-calicheamicin T0. Reaction R11418: dTDP-4-deoxy-4-thio-alpha-D-digitoxose + Calicheamicin T0 <=> dTDP + 4-Deoxy-4-thio-alpha-D-digitoxosyl-calicheamicin T0 [EC 2.4.1.-]. Catalysed by calicheamicin 4-deoxy-4-thio-alpha-D-digitoxosyltransferase (calG2, K21260).
8. 4-Deoxy-4-thio-alpha-D-digitoxosyl-calicheamicin T0 + 5-Iodo-2,3-dimethoxyorsellinate-[acp] <=> Calicheamicin PsAg. Reaction R11419: 4-Deoxy-4-thio-alpha-D-digitoxosyl-calicheamicin T0 + 5-Iodo-2,3-dimethoxyorsellinate-[acp] <=> Calicheamicin PsAg + Acyl-carrier protein. Catalysed by acyltransferase (calO4, K21261).
9. Calicheamicin PsAg <=> Calicheamicin alpha1(I). Reaction R11420: dTDP-4-ethylamino-3-O-methyl-2,4-dideoxy-L-threo-pentopyranose + Calicheamicin PsAg <=> dTDP + Calicheamicin alpha1(I) [EC 2.4.2.-]. Catalysed by calicheamicin aminopentosyltransferase (calG4, K21262).
10. Calicheamicin alpha1(I) <=> Calicheamicin gamma(1)I. Reaction R11422: dTDP-3-O-methyl-beta-L-rhamnose + Calicheamicin alpha1(I) <=> dTDP + Calicheamicin gamma(1)I [EC 2.4.1.-]. Catalysed by calicheamicin 3'-O-methyl-rhamnosyltransferase (calG1, K21263).
11. From the product of step 8: Calicheamicin PsAg <=> Calicheamicin alpha3(I). Reaction R11423: dTDP-3-O-methyl-beta-L-rhamnose + Calicheamicin PsAg <=> dTDP + Calicheamicin alpha3(I) [EC 2.4.1.-]. Catalysed by calicheamicin 3'-O-methyl-rhamnosyltransferase (calG1, K21263).
12. Calicheamicin alpha3(I) <=> Calicheamicin gamma(1)I. Reaction R11421: dTDP-4-ethylamino-3-O-methyl-2,4-dideoxy-L-threo-pentopyranose + Calicheamicin alpha3(I) <=> dTDP + Calicheamicin gamma(1)I [EC 2.4.2.-]. Catalysed by calicheamicin aminopentosyltransferase (calG4, K21262).

QS-7 biosynthesis, 2,3-epoxysqualene => QS-7 (module M00971):
1. Reaction R06469: (S)-2,3-Epoxysqualene <=> beta-Amyrin [EC 5.4.99.39]. Catalysed by beta-amyrin synthase (LUP4, K15813); lupeol synthase 2 (LUP2, K15815); alpha/beta-amyrin synthase (PSM, K20658); delta/alpha/beta-amyrin synthase (TTS2, K21928).
2. beta-Amyrin <=> Oleanolic acid. Reaction R10924: beta-Amyrin + 3 Oxygen + 3 [Reduced NADPH---hemoprotein reductase] <=> Oleanolic acid + 3 [Oxidized NADPH---hemoprotein reductase] + 4 H2O [EC 1.14.14.126, 1.14.13.201]. Catalysed by beta-amyrin 28-monooxygenase (CYP716A, K20667).
3. Reaction R13149: Oleanolic acid <=> Echinocystic acid. Catalysed by oleanolic acid C16alpha-oxidase (CYP716A297, K26481).
4. Reaction R13150: Echinocystic acid <=> Quillaic acid. Catalysed by echinocystic acid C23-oxidase (CYP714E52, K26482).
5. Reaction R13151: Quillaic acid <=> Quillaic acid 3-O-beta-D-glucuronide. Catalysed by quillaic acid 3-O-glucuronosyltransferase (CSLM, K26483).
6. Quillaic acid 3-O-beta-D-glucuronide <=> Quillaic acid 3-O-beta-D-galactosyl-1,2-beta-D-glucuronide. Reaction R13152: Quillaic acid 3-O-beta-D-glucuronide + UDP-alpha-D-galactose <=> Quillaic acid 3-O-beta-D-galactosyl-1,2-beta-D-glucuronide + UDP [EC 2.4.1.-]. Catalysed by quillaic acid 3-O-GlcA beta-1,2-galactosyltransferase (UGT73CU3, K26484).
7. Quillaic acid 3-O-beta-D-galactosyl-1,2-beta-D-glucuronide <=> Quillaic acid 3-O-beta-D-xylosyl-1,3-(beta-D-galactosyl-1,2)-beta-D-glucuronide. Reaction R13153: Quillaic acid 3-O-beta-D-galactosyl-1,2-beta-D-glucuronide + UDP-D-xylose <=> Quillaic acid 3-O-beta-D-xylosyl-1,3-(beta-D-galactosyl-1,2)-beta-D-glucuronide + UDP [EC 2.4.2.-]. Catalysed by quillaic acid 3-O-Gal-1,2-GlcA beta-1,3-xylosyltransferase (UGT73CX1, K26485).
8. Reaction R13155: Quillaic acid 3-O-beta-D-xylosyl-1,3-(beta-D-galactosyl-1,2)-beta-D-glucuronide <=> Quillaic acid 3-O-beta-D-xylosyl-1,3-(beta-D-galactosyl-1,2)-beta-D-glucuronide-28-O-beta-D-fucoside. Catalysed by quillaic acid 3-O-Xyl/L-Rha-1,3-(Gal-1,2)-GlcA 28-O-glycosyltransferase (UGT74BX1, K26487); 4-keto-6-deoxyglucose 4-dehydrogenase (FucSyn, K26488).
9. Quillaic acid 3-O-beta-D-xylosyl-1,3-(beta-D-galactosyl-1,2)-beta-D-glucuronide-28-O-beta-D-fucoside <=> Quillaic acid 3-O-beta-D-xylosyl-1,3-(beta-D-galactosyl-1,2)-beta-D-glucuronide-28-O-alpha-L-rhamnosyl-1,2-beta-D-fucoside. Reaction R13157: Quillaic acid 3-O-beta-D-xylosyl-1,3-(beta-D-galactosyl-1,2)-beta-D-glucuronide-28-O-beta-D-fucoside + UDP-L-rhamnose <=> Quillaic acid 3-O-beta-D-xylosyl-1,3-(beta-D-galactosyl-1,2)-beta-D-glucuronide-28-O-alpha-L-rhamnosyl-1,2-beta-D-fucoside + UDP [EC 2.4.1.-]. Catalysed by quillaic acid 3-O-Xyl/L-Rha-1,3-(Gal-1,2)-GlcA-28-O-Fuc alpha-1,2-rhamnosyltransferase (UGT91AR1, K26489).
10. Quillaic acid 3-O-beta-D-xylosyl-1,3-(beta-D-galactosyl-1,2)-beta-D-glucuronide-28-O-alpha-L-rhamnosyl-1,2-beta-D-fucoside <=> Quillaic acid 3-O-beta-D-xylosyl-1,3-(beta-D-galactosyl-1,2)-beta-D-glucuronide-28-O-beta-D-xylosyl-1,4-alpha-L-rhamnosyl-1,2-beta-D-fucoside. Reaction R13159: Quillaic acid 3-O-beta-D-xylosyl-1,3-(beta-D-galactosyl-1,2)-beta-D-glucuronide-28-O-alpha-L-rhamnosyl-1,2-beta-D-fucoside + UDP-D-xylose <=> Quillaic acid 3-O-beta-D-xylosyl-1,3-(beta-D-galactosyl-1,2)-beta-D-glucuronide-28-O-beta-D-xylosyl-1,4-alpha-L-rhamnosyl-1,2-beta-D-fucoside + UDP [EC 2.4.2.-]. Catalysed by quillaic acid 3-O-Xyl/L-Rha-1,3-(Gal-1,2)-GlcA-28-O-L-Rha-1,2-Fuc beta-1,4-xylosyltransferase (UGT91AQ1, K26490).
11. Quillaic acid 3-O-beta-D-xylosyl-1,3-(beta-D-galactosyl-1,2)-beta-D-glucuronide-28-O-beta-D-xylosyl-1,4-alpha-L-rhamnosyl-1,2-beta-D-fucoside <=> Quillaic acid 3-O-beta-D-xylosyl-1,3-(beta-D-galactosyl-1,2)-beta-D-glucuronide-28-O-beta-D-apiosyl-1,3-beta-D-xylosyl-1,4-alpha-L-rhamnosyl-1,2-beta-D-fucoside. Reaction R13162: Quillaic acid 3-O-beta-D-xylosyl-1,3-(beta-D-galactosyl-1,2)-beta-D-glucuronide-28-O-beta-D-xylosyl-1,4-alpha-L-rhamnosyl-1,2-beta-D-fucoside + UDP-apiose <=> Quillaic acid 3-O-beta-D-xylosyl-1,3-(beta-D-galactosyl-1,2)-beta-D-glucuronide-28-O-beta-D-apiosyl-1,3-beta-D-xylosyl-1,4-alpha-L-rhamnosyl-1,2-beta-D-fucoside + UDP [EC 2.4.2.-]. Catalysed by quillaic acid 3-O-Xyl/L-Rha-1,3-(Gal-1,2)-GlcA-28-O-Xyl-1,4-L-Rha-1,2-Fuc beta-1,3-apiosyltransferase (UGT73CY2, K26491).
12. Reaction R13165: Quillaic acid 3-O-beta-D-xylosyl-1,3-(beta-D-galactosyl-1,2)-beta-D-glucuronide-28-O-beta-D-apiosyl-1,3-beta-D-xylosyl-1,4-alpha-L-rhamnosyl-1,2-beta-D-fucoside <=> Quillaic acid 3-O-beta-D-xylosyl-1,3-(beta-D-galactosyl-1,2)-beta-D-glucuronide 28-O-beta-D-apiosyl-1,3-beta-D-xylosyl-1,4-(beta-D-glucosyl-1,3)-alpha-L-rhamnosyl-1,2-(alpha-L-rhamnosyl-1,3)-4-O-acetyl-beta-D-fucoside. Catalysed by O-acetyltransferase (ACT1, K26493); alpha-1,3-rhamnosyltransferase (UGT73B44, K26494); beta-1,3-glucosyltransferase (UGT91AP1, K26495).

Pyocyanine biosynthesis, chorismate => pyocyanine (module M00835):
1. Chorismate <=> 2-Amino-2-deoxyisochorismate. Reaction R08956: 2-Amino-2-deoxyisochorismate + L-Glutamate <=> Chorismate + L-Glutamine [EC 2.6.1.86]. Catalysed by 2-amino-4-deoxychorismate synthase (phzE, K13063); 2-amino-4-deoxychorismate synthase (sgcD, K20159); 2-amino-4-deoxychorismate synthase, glutamine amidotransferase component (sgcD1, K21175).
2. 2-Amino-2-deoxyisochorismate <=> (5S,6S)-6-Amino-5-hydroxycyclohexa-1,3-diene-1-carboxylate. Reaction R11463: 2-Amino-2-deoxyisochorismate + H2O <=> (5S,6S)-6-Amino-5-hydroxycyclohexa-1,3-diene-1-carboxylate + Pyruvate [EC 3.3.2.15]. Catalysed by trans-2,3-dihydro-3-hydroxyanthranilic acid synthase (phzD, K20261).
3. Reaction R09707: (5S,6S)-6-Amino-5-hydroxycyclohexa-1,3-diene-1-carboxylate <=> (1R,6S)-6-Amino-5-oxocyclohex-2-ene-1-carboxylate [EC 5.3.3.17]. Catalysed by trans-2,3-dihydro-3-hydroxyanthranilate isomerase (phzF, K06998).
4. (1R,6S)-6-Amino-5-oxocyclohex-2-ene-1-carboxylate <=> (1R,5aS,6R)-4a-Hydroxy-1,4,4a,5,5a,6,9,10a-octahydrophenazine-1,6-dicarboxylate. Reaction R11568: 2 (1R,6S)-6-Amino-5-oxocyclohex-2-ene-1-carboxylate <=> (1R,5aS,6R)-4a-Hydroxy-1,4,4a,5,5a,6,9,10a-octahydrophenazine-1,6-dicarboxylate + H2O. Catalysed by phenazine biosynthesis protein (phzA_B, K20260).
5. (1R,5aS,6R)-4a-Hydroxy-1,4,4a,5,5a,6,9,10a-octahydrophenazine-1,6-dicarboxylate <=> (1R,6R)-1,4,5,5a,6,9-Hexahydrophenazine-1,6-dicarboxylate. Reaction R11569: (1R,5aS,6R)-4a-Hydroxy-1,4,4a,5,5a,6,9,10a-octahydrophenazine-1,6-dicarboxylate <=> (1R,6R)-1,4,5,5a,6,9-Hexahydrophenazine-1,6-dicarboxylate + H2O. Catalysed by phenazine biosynthesis protein (phzA_B, K20260).
6. (1R,6R)-1,4,5,5a,6,9-Hexahydrophenazine-1,6-dicarboxylate => (1R,10aS)-1,4,10,10a-Tetrahydrophenazine-1-carboxylate. Reaction R11570: (1R,6R)-1,4,5,5a,6,9-Hexahydrophenazine-1,6-dicarboxylate + Oxygen <=> (1R,10aS)-1,4,10,10a-Tetrahydrophenazine-1-carboxylate + Hydrogen peroxide + CO2. Non-enzymatic.
7. (1R,10aS)-1,4,10,10a-Tetrahydrophenazine-1-carboxylate <=> (10aS)-10,10a-Dihydrophenazine-1-carboxylate. Reaction R11491: (1R,10aS)-1,4,10,10a-Tetrahydrophenazine-1-carboxylate + Oxygen <=> (10aS)-10,10a-Dihydrophenazine-1-carboxylate + Hydrogen peroxide [EC 1.10.3.16]. Catalysed by dihydrophenazinedicarboxylate synthase (phzG, K20262).
8. Reaction R11576: (10aS)-10,10a-Dihydrophenazine-1-carboxylate <=> 5,10-Dihydrophenazine-1-carboxylate. Non-enzymatic.
9. 5,10-Dihydrophenazine-1-carboxylate => Phenazine-1-carboxylate. Reaction R11577: 5,10-Dihydrophenazine-1-carboxylate + Oxygen <=> Phenazine-1-carboxylate + Hydrogen peroxide. Non-enzymatic.
10. Phenazine-1-carboxylate <=> 5-Methylphenazine-1-carboxylate. Reaction R11533: S-Adenosyl-L-methionine + Phenazine-1-carboxylate + H+ <=> S-Adenosyl-L-homocysteine + 5-Methylphenazine-1-carboxylate [EC 2.1.1.327]. Catalysed by phenazine-1-carboxylate N-methyltransferase (phzM, K21103).
11. 5-Methylphenazine-1-carboxylate <=> Pyocyanine. Reaction R11346: 5-Methylphenazine-1-carboxylate + NADH + Oxygen <=> Pyocyanine + NAD+ + CO2 + H2O [EC 1.14.13.218]. Catalysed by 5-methylphenazine-1-carboxylate 1-monooxygenase (phzS, K20940).

Phylloquinone biosynthesis, chorismate (+ phytyl-PP) => phylloquinol (module M00932):
1. Reaction R01717: Chorismate <=> Isochorismate [EC 5.4.4.2]. Catalysed by salicylate biosynthesis isochorismate synthase (pchA, K01851); isochorismate synthase (entC, K02361); menaquinone-specific isochorismate synthase (menF, K02552); isochorismate synthase / 2-succinyl-5-enolpyruvyl-6-hydroxy-3-cyclohexene-1-carboxylate synthase / 2-succinyl-6-hydroxy-2,4-cyclohexadiene-1-carboxylate synthase / o-succinylbenzoate synthase (PHYLLO, K14759).
2. Isochorismate <=> 2-Succinyl-5-enolpyruvyl-6-hydroxy-3-cyclohexene-1-carboxylate. Reaction R08165: Isochorismate + 2-Oxoglutarate <=> 2-Succinyl-5-enolpyruvyl-6-hydroxy-3-cyclohexene-1-carboxylate + CO2 [EC 2.2.1.9]. Catalysed by 2-succinyl-5-enolpyruvyl-6-hydroxy-3-cyclohexene-1-carboxylate synthase (menD, K02551); isochorismate synthase / 2-succinyl-5-enolpyruvyl-6-hydroxy-3-cyclohexene-1-carboxylate synthase / 2-succinyl-6-hydroxy-2,4-cyclohexadiene-1-carboxylate synthase / o-succinylbenzoate synthase (PHYLLO, K14759).
3. 2-Succinyl-5-enolpyruvyl-6-hydroxy-3-cyclohexene-1-carboxylate <=> (1R,6R)-6-Hydroxy-2-succinylcyclohexa-2,4-diene-1-carboxylate. Reaction R08166: 2-Succinyl-5-enolpyruvyl-6-hydroxy-3-cyclohexene-1-carboxylate <=> (1R,6R)-6-Hydroxy-2-succinylcyclohexa-2,4-diene-1-carboxylate + Pyruvate [EC 4.2.99.20]. Catalysed by 2-succinyl-6-hydroxy-2,4-cyclohexadiene-1-carboxylate synthase (menH, K08680); isochorismate synthase / 2-succinyl-5-enolpyruvyl-6-hydroxy-3-cyclohexene-1-carboxylate synthase / 2-succinyl-6-hydroxy-2,4-cyclohexadiene-1-carboxylate synthase / o-succinylbenzoate synthase (PHYLLO, K14759).
4. (1R,6R)-6-Hydroxy-2-succinylcyclohexa-2,4-diene-1-carboxylate <=> 2-Succinylbenzoate. Reaction R04031: 2-Succinylbenzoate + H2O <=> (1R,6R)-6-Hydroxy-2-succinylcyclohexa-2,4-diene-1-carboxylate [EC 4.2.1.113]. Catalysed by o-succinylbenzoate synthase (menC, K02549); isochorismate synthase / 2-succinyl-5-enolpyruvyl-6-hydroxy-3-cyclohexene-1-carboxylate synthase / 2-succinyl-6-hydroxy-2,4-cyclohexadiene-1-carboxylate synthase / o-succinylbenzoate synthase (PHYLLO, K14759).
5. 2-Succinylbenzoate <=> 2-Succinylbenzoyl-CoA. Reaction R04030: ATP + 2-Succinylbenzoate + CoA <=> AMP + Diphosphate + 2-Succinylbenzoyl-CoA [EC 6.2.1.26]. Catalysed by o-succinylbenzoate---CoA ligase (menE, K01911); o-succinylbenzoate---CoA ligase (AAE14, K14760).
6. 2-Succinylbenzoyl-CoA <=> 1,4-Dihydroxy-2-naphthoyl-CoA. Reaction R07263: 2-Succinylbenzoyl-CoA <=> 1,4-Dihydroxy-2-naphthoyl-CoA + H2O [EC 4.1.3.36]. Catalysed by naphthoate synthase (menB, K01661).
7. 1,4-Dihydroxy-2-naphthoyl-CoA <=> 1,4-Dihydroxy-2-naphthoate. Reaction R07262: 1,4-Dihydroxy-2-naphthoyl-CoA + H2O <=> 1,4-Dihydroxy-2-naphthoate + CoA [EC 3.1.2.28]. Catalysed by 1,4-dihydroxy-2-naphthoyl-CoA hydrolase (K12073); 1,4-dihydroxy-2-naphthoyl-CoA hydrolase (menI, DHNAT, K19222).
8. Reaction R12254: 1,4-Dihydroxy-2-naphthoate <=> 2-Carboxy-1,4-naphthoquinone.
9. 2-Carboxy-1,4-naphthoquinone + Phytyl diphosphate <=> 2-Phytyl-1,4-naphthoquinone. Reaction R12255: Phytyl diphosphate + 2-Carboxy-1,4-naphthoquinone <=> 2-Phytyl-1,4-naphthoquinone + Diphosphate + CO2 [EC 2.5.1.130]. Catalysed by 2-carboxy-1,4-naphthoquinone phytyltransferase (ABC4, menA, K23094).
10. 2-Phytyl-1,4-naphthoquinone <=> Demethylphylloquinol. Reaction R11061: 2-Phytyl-1,4-naphthoquinone + NADPH + H+ <=> Demethylphylloquinol + NADP+ [EC 1.6.5.12]. Catalysed by demethylphylloquinone reductase (NDC1, ndbB, K17872).
11. Demethylphylloquinol <=> Phylloquinol. Reaction R04994: Demethylphylloquinol + S-Adenosyl-L-methionine <=> Phylloquinol + S-Adenosyl-L-homocysteine [EC 2.1.1.329]. Catalysed by demethylphylloquinol methyltransferase (MENG, menG, K23095).

Valine/isoleucine biosynthesis, pyruvate => valine / 2-oxobutanoate => isoleucine (module M00019):
1. Pyruvate <=> (S)-2-Acetolactate. Reaction R00226: (S)-2-Acetolactate + CO2 <=> 2 Pyruvate [EC 2.2.1.6]. Catalysed by acetolactate synthase I/II/III large subunit (ilvB, ilvG, K01652); acetolactate synthase I/III small subunit (ilvH, ilvN, K01653); acetolactate synthase II small subunit (ilvM, K11258).
2. Reaction R05071: (S)-2-Acetolactate <=> 3-Hydroxy-3-methyl-2-oxobutanoic acid [EC 1.1.1.86, 5.4.99.3]. Catalysed by ketol-acid reductoisomerase (ilvC, K00053).
3. 3-Hydroxy-3-methyl-2-oxobutanoic acid <=> (R)-2,3-Dihydroxy-3-methylbutanoate. Reaction R04440: (R)-2,3-Dihydroxy-3-methylbutanoate + NADP+ <=> 3-Hydroxy-3-methyl-2-oxobutanoic acid + NADPH + H+ [EC 1.1.1.86]. Catalysed by ketol-acid reductoisomerase (ilvC, K00053).
Alternative to steps 2-3: (S)-2-Acetolactate => (R)-2,3-Dihydroxy-3-methylbutanoate. Reaction R04439: (R)-2,3-Dihydroxy-3-methylbutanoate + NADP+ <=> (S)-2-Acetolactate + NADPH + H+ [EC 1.1.1.383, 1.1.1.86]. Catalysed by ketol-acid reductoisomerase (ilvC, K00053).
4. (R)-2,3-Dihydroxy-3-methylbutanoate <=> 3-Methyl-2-oxobutanoic acid. Reaction R04441: (R)-2,3-Dihydroxy-3-methylbutanoate <=> 3-Methyl-2-oxobutanoic acid + H2O [EC 4.2.1.9]. Catalysed by dihydroxy-acid dehydratase (ilvD, K01687).
5. 3-Methyl-2-oxobutanoic acid <=> L-Valine. Reaction R01214: L-Valine + 2-Oxoglutarate <=> 3-Methyl-2-oxobutanoic acid + L-Glutamate [EC 2.6.1.42, 2.6.1.6]. Catalysed by branched-chain amino acid aminotransferase (ilvE, K00826).
6. New starting compound: 2-Oxobutanoate <=> (S)-2-Aceto-2-hydroxybutanoate. Reaction R08648: Pyruvate + 2-Oxobutanoate <=> (S)-2-Aceto-2-hydroxybutanoate + CO2 [EC 2.2.1.6]. Catalysed by acetolactate synthase I/II/III large subunit (ilvB, ilvG, K01652); acetolactate synthase I/III small subunit (ilvH, ilvN, K01653); acetolactate synthase II small subunit (ilvM, K11258).
7. Reaction R05069: (S)-2-Aceto-2-hydroxybutanoate <=> (R)-3-Hydroxy-3-methyl-2-oxopentanoate [EC 1.1.1.86, 5.4.99.3]. Catalysed by ketol-acid reductoisomerase (ilvC, K00053).
8. (R)-3-Hydroxy-3-methyl-2-oxopentanoate <=> (R)-2,3-Dihydroxy-3-methylpentanoate. Reaction R05068: (R)-2,3-Dihydroxy-3-methylpentanoate + NADP+ <=> (R)-3-Hydroxy-3-methyl-2-oxopentanoate + NADPH + H+ [EC 1.1.1.86]. Catalysed by ketol-acid reductoisomerase (ilvC, K00053).
9. (R)-2,3-Dihydroxy-3-methylpentanoate <=> (S)-3-Methyl-2-oxopentanoic acid. Reaction R05070: (R)-2,3-Dihydroxy-3-methylpentanoate <=> (S)-3-Methyl-2-oxopentanoic acid + H2O [EC 4.2.1.9]. Catalysed by dihydroxy-acid dehydratase (ilvD, K01687).
10. (S)-3-Methyl-2-oxopentanoic acid <=> L-Isoleucine. Reaction R02199: L-Isoleucine + 2-Oxoglutarate <=> (S)-3-Methyl-2-oxopentanoic acid + L-Glutamate [EC 2.6.1.42]. Catalysed by branched-chain amino acid aminotransferase (ilvE, K00826).

Histidine biosynthesis, PRPP => histidine (module M00026):
1. 5-Phospho-alpha-D-ribose 1-diphosphate <=> 1-(5-Phospho-D-ribosyl)-ATP. Reaction R01071: 1-(5-Phospho-D-ribosyl)-ATP + Diphosphate <=> ATP + 5-Phospho-alpha-D-ribose 1-diphosphate [EC 2.4.2.17]. Catalysed by ATP phosphoribosyltransferase (hisG, K00765); ATP phosphoribosyltransferase regulatory subunit (hisZ, K02502).
2. 1-(5-Phospho-D-ribosyl)-ATP <=> Phosphoribosyl-AMP. Reaction R04035: 1-(5-Phospho-D-ribosyl)-ATP + H2O <=> Phosphoribosyl-AMP + Diphosphate [EC 3.6.1.31]. Catalysed by phosphoribosyl-ATP pyrophosphohydrolase (hisE, K01523); phosphoribosyl-AMP cyclohydrolase / phosphoribosyl-ATP pyrophosphohydrolase (hisIE, K11755); phosphoribosyl-ATP pyrophosphohydrolase / phosphoribosyl-AMP cyclohydrolase / histidinol dehydrogenase (HIS4, K14152).
3. Phosphoribosyl-AMP <=> 5-(5-Phospho-D-ribosylaminoformimino)-1-(5-phosphoribosyl)-imidazole-4-carboxamide. Reaction R04037: Phosphoribosyl-AMP + H2O <=> 5-(5-Phospho-D-ribosylaminoformimino)-1-(5-phosphoribosyl)-imidazole-4-carboxamide [EC 3.5.4.19]. Catalysed by phosphoribosyl-AMP cyclohydrolase (hisI, K01496); phosphoribosyl-AMP cyclohydrolase / phosphoribosyl-ATP pyrophosphohydrolase (hisIE, K11755); phosphoribosyl-ATP pyrophosphohydrolase / phosphoribosyl-AMP cyclohydrolase / histidinol dehydrogenase (HIS4, K14152).
4. Reaction R04640: 5-(5-Phospho-D-ribosylaminoformimino)-1-(5-phosphoribosyl)-imidazole-4-carboxamide <=> N-(5'-Phospho-D-1'-ribulosylformimino)-5-amino-1-(5''-phospho-D-ribosyl)-4-imidazolecarboxamide [EC 5.3.1.16]. Catalysed by phosphoribosylformimino-5-aminoimidazole carboxamide ribotide isomerase (hisA, K01814); phosphoribosyl isomerase A (priA, K24017).
5. N-(5'-Phospho-D-1'-ribulosylformimino)-5-amino-1-(5''-phospho-D-ribosyl)-4-imidazolecarboxamide <=> D-erythro-1-(Imidazol-4-yl)glycerol 3-phosphate. Reaction R04558: N-(5'-Phospho-D-1'-ribulosylformimino)-5-amino-1-(5''-phospho-D-ribosyl)-4-imidazolecarboxamide + L-Glutamine <=> D-erythro-1-(Imidazol-4-yl)glycerol 3-phosphate + 1-(5'-Phosphoribosyl)-5-amino-4-imidazolecarboxamide + L-Glutamate [EC 4.3.2.10]. Catalysed by imidazole glycerol-phosphate synthase (HIS7, K01663); imidazole glycerol-phosphate synthase subunit HisF (hisF, K02500); imidazole glycerol-phosphate synthase subunit HisH (hisH, K02501).
6. D-erythro-1-(Imidazol-4-yl)glycerol 3-phosphate <=> 3-(Imidazol-4-yl)-2-oxopropyl phosphate. Reaction R03457: D-erythro-1-(Imidazol-4-yl)glycerol 3-phosphate <=> 3-(Imidazol-4-yl)-2-oxopropyl phosphate + H2O [EC 4.2.1.19]. Catalysed by imidazoleglycerol-phosphate dehydratase / histidinol-phosphatase (hisB, K01089); imidazoleglycerol-phosphate dehydratase (hisB, K01693).
7. 3-(Imidazol-4-yl)-2-oxopropyl phosphate <=> L-Histidinol phosphate. Reaction R03243: L-Histidinol phosphate + 2-Oxoglutarate <=> 3-(Imidazol-4-yl)-2-oxopropyl phosphate + L-Glutamate [EC 2.6.1.9]. Catalysed by histidinol-phosphate aminotransferase (hisC, K00817).
